Kinetic measurements of one enzymatic reaction
Ceratitis capitata: fructose-bisphosphate aldolase (EC 4.1.2.13).
  - forward direction; pH 7.4, 25 °C; Km(D-Fructose 1-phosphate) 1.5e-06 M, concentration(D-Fructose 1-phosphate) 0.001 M, kcat 0.7 s^-1
Drosophila melanogaster: fructose-bisphosphate aldolase (EC 4.1.2.13).
  - forward direction; pH 7.6, 25 °C; Km(D-Fructose 1-phosphate) 0.0185 M, specific enz. activity 0.0001517 katal g^-1
  - forward direction; pH 7.6, 25 °C; specific enz. activity 0.0002683 katal g^-1, Km(D-Fructose 1-phosphate) 0.0104 M
  - forward direction; pH 7.6, 25 °C; specific enz. activity 0.0001583 katal g^-1, Km(D-Fructose 1-phosphate) 0.0094 M
Escherichia coli: fructose-bisphosphate aldolase (EC 4.1.2.13).
  - forward direction; rate law Michaelis-Menten; recombinant; pH 8, 30 °C; concentration(D-Fructose 1-phosphate) 0.003 M, kcat 0.1167 ± 0.01333 s^-1, Km(D-Fructose 1-phosphate) 0.033 ± 0.006 M
Helix pomatia: fructose-bisphosphate aldolase (EC 4.1.2.13). Source: Fructose-bisphosphate aldolase from Helix pomatia (PMID 7154953).
  - forward direction; tissue muscle; rate law Michaelis-Menten; pH 7.5, 25 °C; Km(D-Fructose 1-phosphate) 0.0011 M, concentration(D-Fructose 1-phosphate) 0.00032 to 0.0016 M, concentration(unknown compound) 0.0046 mg/ml
Homo sapiens: fructose-bisphosphate aldolase (EC 4.1.2.13).
  - forward direction; rate law Michaelis-Menten; recombinant; pH 7.5, 30 °C; Km(D-Fructose 1-phosphate) 0.0022 ± 0.0002 M, kcat/Km(D-Fructose 1-phosphate) 310 ± 20 M^-1 s^-1, specific enz. activity 1.75e-05 ± 1.667e-06 mol s^-1 g^-1, kcat 0.7 ± 0.03 s^-1
  - forward direction; pH 8; Vmax 6.667e-06 mol s^-1 g^-1, concentration(D-Fructose 1-phosphate) 1e-05 to 0.1 M, Km(D-Fructose 1-phosphate) 0.003 M
Homo sapiens: fructose-bisphosphate aldolase (EC 4.1.2.13), ALDOA (P04075). Source: A comparative study of aldolase from human muscle and liver (PMID 4733235).
  - forward direction; tissue muscle; pH 7.5, 25 °C; Km(D-Fructose 1-phosphate) 0.027 M, kcat 0.0001167 s^-1
Homo sapiens: fructose-bisphosphate aldolase (EC 4.1.2.13), ALDOA (P04075). Source: Human aldolase C: characterization of the recombinant enzyme expressed in Escherichia coli (PMID 7982900).
  - forward direction; recombinant; Km(D-Fructose 1-phosphate) 0.0027 M, kcat 1.283 s^-1
Homo sapiens: fructose-bisphosphate aldolase (EC 4.1.2.13), ALDOB (P05062). Source: Alteration of substrate specificity by a naturally-occurring aldolase B mutation (Ala337-->Val) in fructose intolerance (PMID 10229688).
  - forward direction; tissue peripheral blood; recombinant; pH 7.6, 22 °C; Kd(D-Glyceraldehyde) 5.75e-08 ± 8.1e-09 M, Km(D-Fructose 1-phosphate) 0.0024 ± 0.00024 M, concentration(D-Fructose 1-phosphate) 0 to 0.045 M
  - forward direction; tissue peripheral blood; concentration(D-Fructose 1-phosphate) 0 to 0.045 M, Kd(D-Glyceraldehyde) 2e-09 ± 2e-10 M, Km(D-Fructose 1-phosphate) 0.024 ± 0.005 M
Homo sapiens: fructose-bisphosphate aldolase (EC 4.1.2.13), ALDOB (P05062). Source: Expression, purification, and characterization of natural mutants of human aldolase B. Role of quaternary structure in catalysis (PMID 10625657).
  - forward direction; tissue liver; rate law Michaelis-Menten; recombinant; pH 7.6, 22 °C; Vmax 0.0002003 mol s^-1 g^-1, Km(D-Fructose 1-phosphate) 0.0024 ± 0.00024 M, Vmax 7.512e-05 mol s^-1 g^-1
  - forward direction; tissue liver; Vmax 1.482e-05 mol s^-1 g^-1, Km(D-Fructose 1-phosphate) 0.0266 ± 0.0027 M, Vmax 8.65e-05 mol s^-1 g^-1
  - forward direction; tissue liver; Vmax 1.967e-05 mol s^-1 g^-1, Vmax 1.097e-05 mol s^-1 g^-1, Km(D-Fructose 1-phosphate) 0.0098 ± 0.0017 M
  - forward direction; tissue liver; Km(D-Fructose 1-phosphate) 0.0033 ± 0.00037 M, Vmax 3.583e-05 mol s^-1 g^-1, Vmax 3.17e-05 mol s^-1 g^-1
  - forward direction; tissue liver; Vmax 1.917e-06 mol s^-1 g^-1, Vmax 0.0001492 mol s^-1 g^-1
  - forward direction; tissue liver; Vmax 1.667e-06 mol s^-1 g^-1, Vmax 8.633e-06 mol s^-1 g^-1
  - forward direction; tissue liver; Vmax 4.167e-06 mol s^-1 g^-1, Vmax 4.262e-05 mol s^-1 g^-1, Km(D-Fructose 1-phosphate) 0.024 ± 0.005 M
Homo sapiens: fructose-bisphosphate aldolase (EC 4.1.2.13), ALDOB (P05062). Source: Functional and molecular modelling studies of two hereditary fructose intolerance-causing mutations at arginine 303 in human liver aldolase (PMID 10970798).
  - forward direction; tissue liver; kcat/Km(D-Fructose 1-phosphate) 2.6 ± 0.2 M^-1 s^-1, Km(D-Fructose 1-phosphate) 0.0575 ± 0.011 M, specific enz. activity 4.167e-06 ± 1.667e-06 mol s^-1 g^-1, kcat 0.15 ± 0.02 s^-1
Homo sapiens: fructose-bisphosphate aldolase (EC 4.1.2.13), ALDOB (P05062). Source: Structural and functional analysis of aldolase B mutants related to hereditary fructose intolerance (PMID 12417303).
  - forward direction; tissue liver; recombinant; pH 7.5, 22 °C; Km(D-Fructose 1-phosphate) 0.0022 ± 0.0002 M, kcat 0.67 ± 0.03 s^-1, specific enz. activity 1.567e-05 ± 3.333e-07 katal g^-1, kcat/Km(D-Fructose 1-phosphate) 3e+05 ± 2000 M^-1 s^-1
  - forward direction; tissue liver; Km(D-Fructose 1-phosphate) 0.0017 ± 0.00014 M, kcat 0.25 ± 0.05 s^-1, kcat/Km(D-Fructose 1-phosphate) 1.6e+05 ± 3e+04 M^-1 s^-1, specific enz. activity 6.333e-06 ± 1.333e-06 katal g^-1
  - forward direction; tissue liver; kcat/Km(D-Fructose 1-phosphate) 2.3e+05 ± 4e+04 M^-1 s^-1, specific enz. activity 9.667e-06 ± 2.333e-06 katal g^-1, kcat 0.38 ± 0.09 s^-1, Km(D-Fructose 1-phosphate) 0.00173 ± 0.00025 M
  - forward direction; tissue liver; kcat/Km(D-Fructose 1-phosphate) 4000 ± 1000 M^-1 s^-1, specific enz. activity 2.167e-06 ± 1.667e-07 katal g^-1, Km(D-Fructose 1-phosphate) 0.022 ± 0.003 M, kcat 0.085 ± 0.005 s^-1
  - forward direction; tissue liver; Km(D-Fructose 1-phosphate) 0.005 ± 0.00043 M, specific enz. activity 1.467e-05 ± 1e-06 katal g^-1, kcat/Km(D-Fructose 1-phosphate) 1.16e+05 ± 1000 M^-1 s^-1, kcat 0.59 ± 0.04 s^-1
  - forward direction; tissue liver; Km(D-Fructose 1-phosphate) 0.0575 ± 0.011 M, specific enz. activity 4.167e-06 ± 1.667e-06 katal g^-1, kcat/Km(D-Fructose 1-phosphate) 2600 ± 200 M^-1 s^-1, kcat 0.15 ± 0.02 s^-1
Homo sapiens: fructose-bisphosphate aldolase (EC 4.1.2.13), ALDOB (P05062). Source: The temperature dependence of activity and structure for the most prevalent mutant aldolase B associated with hereditary fructose intolerance (PMID 12464284).
  - forward direction; recombinant; pH 7.4, 10 °C; kcat 0.12 ± 0.004 s^-1, concentration(unknown compound) 2e-05 mg/ml, Km(D-Fructose 1-phosphate) 0.00024 ± 1e-05 M, concentration(D-Fructose 1-phosphate) 0 to 0.002 M
  - forward direction; concentration(Enzyme) 0.004 mg/ml, concentration(D-Fructose 1-phosphate) 0 to 0.015 M, kcat 0.019 ± 0.002 s^-1, Km(D-Fructose 1-phosphate) 0.0042 ± 0.00046 M
  - forward direction; concentration(D-Fructose 1-phosphate) 0 to 0.015 M, kcat 0.008 ± 4e-06 s^-1, Km(D-Fructose 1-phosphate) 1.64e-05 ± 0.00098 M, concentration(Enzyme) 0.004 mg/ml
  - forward direction; recombinant; pH 7.4, 30 °C; concentration(unknown compound) 2e-05 mg/ml, Km(D-Fructose 1-phosphate) 0.00088 ± 8e-05 M, kcat 2 ± 0.2 s^-1, concentration(D-Fructose 1-phosphate) 0 to 0.002 M
Homo sapiens: fructose-bisphosphate aldolase (EC 4.1.2.13), ALDOB (P05062). Source: The purification and properties of human liver ketohexokinase. A role for ketohexokinase and fructose-bisphosphate aldolase in the metabolic production of oxalate from xylitol (PMID 2996495).
  - forward direction; tissue liver; rate law Michaelis-Menten; pH 7.4, 37 °C; Km(D-Fructose 1-phosphate) 0.002 M, Vmax 8e-08 ± 7.333e-08 mol s^-1 g^-1
Homo sapiens: fructose-bisphosphate aldolase (EC 4.1.2.13), ALDOB (P05062). Source: A comparative study of aldolase from human muscle and liver (PMID 4733235).
  - forward direction; tissue liver; pH 7.2, 25 °C; Km(D-Fructose 1-phosphate) 0.0012 M, kcat 0.0001833 s^-1
Homo sapiens: fructose-bisphosphate aldolase (EC 4.1.2.13), ALDOB (P05062). Source: A radioisotopic method for fructose-1-phosphate aldolase assay that facilitates diagnosis of hereditary fructose intolerance (PMID 6627633).
  - forward direction; tissue liver; rate law Michaelis-Menten; pH 7.4; concentration(D-Fructose 1-phosphate) 0 to 0.005 M, Km(D-Fructose 1-phosphate) 0.0015 ± 0.00035 M, Vmax 7.433e-08 ± 3.617e-08 mol s^-1 g^-1
  - forward direction; tissue kidney; rate law Michaelis-Menten; pH 7.4; concentration(D-Fructose 1-phosphate) 0 to 0.005 M, Km(D-Fructose 1-phosphate) 0.0014 to 0.0017 M, Vmax 6e-08 to 6.333e-08 mol s^-1 g^-1
  - forward direction; tissue intestine; rate law Michaelis-Menten; pH 7.4; Vmax 1.04e-07 ± 3.467e-08 mol s^-1 g^-1, Km(D-Fructose 1-phosphate) 0.00148 ± 0.00037 M, concentration(D-Fructose 1-phosphate) 0 to 0.005 M
  - forward direction; tissue liver; rate law Substrate activation; pH 7.4; Vmax 2.167e-09 to 6e-09 mol s^-1 g^-1, Km(D-Fructose 1-phosphate) 0.05 M, concentration(D-Fructose 1-phosphate) 0 to 0.005 M
  - forward direction; tissue intestine; rate law Substrate activation; pH 7.4; Km(D-Fructose 1-phosphate) 0.05 M, concentration(D-Fructose 1-phosphate) 0 to 0.005 M, Vmax 8.333e-09 mol s^-1 g^-1
  - forward direction; tissue fetal liver; concentration(D-Fructose 1-phosphate) 0 to 0.005 M, Vmax 3.5e-08 ± 7.667e-09 mol s^-1 g^-1
Homo sapiens: fructose-bisphosphate aldolase (EC 4.1.2.13), ALDOB (P05062). Source: Characterization of recombinant human aldolase B and purification by metal chelate chromatography (PMID 7832803).
  - forward direction; tissue liver; recombinant; pH 7.4, 30 °C; Km(D-Fructose 1-phosphate) 1e-06 ± 3e-07 M, concentration(D-Fructose 1-phosphate) 0 to 0.015 M, Vmax 2.583e-05 ± 1e-06 katal g^-1
  - forward direction; tissue liver; recombinant; pH 7.4, 30 °C; concentration(D-Fructose 1-phosphate) 0 to 0.015 M, Km(D-Fructose 1-phosphate) 1.1e-06 ± 3e-07 M, Vmax 2.617e-05 ± 1.333e-06 katal g^-1
  - forward direction; tissue liver; pH 7.4, 30 °C; Km(D-Fructose 1-phosphate) 2.3e-06 ± 3e-07 M, concentration(D-Fructose 1-phosphate) 0 to 0.015 M, Vmax 1.417e-05 ± 2.333e-06 katal g^-1
Homo sapiens: fructose-bisphosphate aldolase (EC 4.1.2.13), ALDOB (P05062). Source: Human aldolase C: characterization of the recombinant enzyme expressed in Escherichia coli (PMID 7982900).
  - forward direction; recombinant; Km(D-Fructose 1-phosphate) 0.037 M, kcat 10.83 s^-1
Homo sapiens: fructose-bisphosphate aldolase (EC 4.1.2.13), ALDOC (P09972). Source: Structure of human brain fructose 1,6-(bis)phosphate aldolase: linking isozyme structure with function (PMID 15537755).
  - forward direction; tissue brain; recombinant; pH 7.4, 30 °C; concentration(unknown compound) 0.0003 mg/ml, concentration(D-Fructose 1-phosphate) 1.25e-06 to 0.00016 M, Km(D-Fructose 1-phosphate) 0.016 ± 0.002 M, kcat 2.8 ± 0.3 s^-1
Homo sapiens: fructose-bisphosphate aldolase (EC 4.1.2.13), ALDOC (P09972). Source: Human aldolase C: characterization of the recombinant enzyme expressed in Escherichia coli (PMID 7982900).
  - forward direction; recombinant; Km(D-Fructose 1-phosphate) 0.0018 M, kcat 1.483 s^-1
  - forward direction; kcat 0.75 s^-1, Km(D-Fructose 1-phosphate) 0.017 M
Lampetra japonica: fructose-bisphosphate aldolase (EC 4.1.2.13), P53445. Source: Lamprey fructose-1,6-bisphosphate aldolase: characterization of the muscle-type and non-muscle-type isozymes (PMID 9143366).
  - forward direction; tissue muscle; rate law Michaelis-Menten; pH 7.5, 30 °C; Km(D-Fructose 1-phosphate) 0.0093 M, kcat 1.383 s^-1
  - forward direction; tissue muscle; rate law Michaelis-Menten; recombinant; pH 7.5, 30 °C; kcat 1.55 s^-1, Km(D-Fructose 1-phosphate) 0.00011 M
Lampetra japonica: fructose-bisphosphate aldolase (EC 4.1.2.13), P53446. Source: Lamprey fructose-1,6-bisphosphate aldolase: characterization of the muscle-type and non-muscle-type isozymes (PMID 9143366).
  - forward direction; tissue liver; rate law Michaelis-Menten; pH 7.5, 30 °C; Km(D-Fructose 1-phosphate) 0.00011 M, kcat 3.6 s^-1
  - forward direction; tissue liver; rate law Michaelis-Menten; recombinant; pH 7.5, 30 °C; Km(D-Fructose 1-phosphate) 0.0083 M, kcat 3.65 s^-1
Micrococcus aerogenes: fructose-bisphosphate aldolase (EC 4.1.2.13). Source: A class I (Schiff base) fructose diphosphate aldolase of prokaryotic origin. Purification and properties of Micrococcus aerogenes aldolase (PMID 4348545).
  - forward direction; rate law Michaelis-Menten; pH 7.5, 25 °C; Km(D-Fructose 1-phosphate) 0.01 M, concentration(unknown compound) 0.0007 mg/ml, Vmax 1.317 mol s^-1 mol^-1
Oryctolagus cuniculus: fructose-bisphosphate aldolase (EC 4.1.2.13).
  - forward direction; rate law Michaelis-Menten; pH 8.5, 20 °C; Km(D-Fructose 1-phosphate) 0.005 ± 0.0007 M, kcat 0.45 ± 0.06667 s^-1, concentration(unknown compound) 2.5e-07 M, concentration(D-Fructose 1-phosphate) 0 to 0.025 M
  - forward direction; rate law Michaelis-Menten; pH 8.5, 20 °C; kcat 0.65 ± 0.05 s^-1, concentration(unknown compound) 2.5e-07 M, Km(D-Fructose 1-phosphate) 0.005 ± 0.0007 M, concentration(D-Fructose 1-phosphate) 0 to 0.025 M
  - forward direction; rate law Michaelis-Menten; pH 8.5, 20 °C; concentration(D-Fructose 1-phosphate) 0 to 0.025 M, Km(D-Fructose 1-phosphate) 0.005 ± 0.0005 M, concentration(unknown compound) 2.5e-07 M, kcat 0.9 ± 0.1 s^-1
Oryctolagus cuniculus: fructose-bisphosphate aldolase (EC 4.1.2.13). Source: Molecular and catalytic properties of aldolase C (PMID 4982047).
  - forward direction; tissue brain; rate law Michaelis-Menten; pH 7.5, 25 °C; concentration(unknown compound) 0.0013 mg/ml, Km(D-Fructose 1-phosphate) 0.004 M, Vmax 16.67 mol s^-1 mol^-1
Oryctolagus cuniculus: fructose-bisphosphate aldolase (EC 4.1.2.13). Source: Catalytic and immunochemical properties of homomeric and heteromeric combinations of aldolase subunits (PMID 5542002).
  - forward direction; rate law Michaelis-Menten; pH 7.5, 25 °C; Km(D-Fructose 1-phosphate) 0.003 M, concentration(D-Fructose 1-phosphate) 0.1 M
  - forward direction; rate law Michaelis-Menten; pH 7.5, 25 °C; Km(D-Fructose 1-phosphate) 0.004 M, concentration(D-Fructose 1-phosphate) 0.1 M
Oryctolagus cuniculus: fructose-bisphosphate aldolase (EC 4.1.2.13), ALDOA (P00883). Source: The catalytic activity of carboxypeptidase-degraded aldolase (PMID 13818028).
  - forward direction; tissue muscle; pH 7.4, 30 °C; concentration(unknown compound) 2.9e-07 M, Km(D-Fructose 1-phosphate) 0.0043 M
  - forward direction; tissue muscle; pH 7.4, 30 °C; Km(D-Fructose 1-phosphate) 0.0023 M, concentration(unknown compound) 1.8e-07 M
Oryctolagus cuniculus: fructose-bisphosphate aldolase (EC 4.1.2.13), ALDOA (P00883). Source: Thermodynamic analysis shows conformational coupling and dynamics confer substrate specificity in fructose-1,6-bisphosphate aldolase (PMID 17935305).
  - forward direction; Km(D-Fructose 1-phosphate) 0.0033 ± 0.0003 M, concentration(D-Fructose 1-phosphate) 0.0011 to 0.008 M, concentration(Enzyme) 0.004 mg/ml, kcat 1.3 ± 0.1 s^-1
  - forward direction; concentration(D-Fructose 1-phosphate) 0.0025 to 0.08 M, Km(D-Fructose 1-phosphate) 0.047 ± 0.003 M, kcat 1.6 ± 0.1 s^-1, concentration(Enzyme) 0.1 mg/ml
  - forward direction; Km(D-Fructose 1-phosphate) 0.071 ± 0.004 M, concentration(Enzyme) 0.1 mg/ml, kcat 1.9 ± 0.1 s^-1, concentration(D-Fructose 1-phosphate) 0.0025 to 0.08 M
  - forward direction; concentration(Enzyme) 0.1 mg/ml, Km(D-Fructose 1-phosphate) 0.085 ± 0.004 M, kcat 2.2 ± 0.1 s^-1, concentration(D-Fructose 1-phosphate) 0.0025 to 0.08 M
  - forward direction; Km(D-Fructose 1-phosphate) 0.0094 ± 0.001 M, concentration(D-Fructose 1-phosphate) 0.005 to 0.06 M, kcat 1.2 ± 0.1 s^-1, concentration(Enzyme) 0.01 mg/ml
  - forward direction; Km(D-Fructose 1-phosphate) 0.0081 ± 0.0006 M, kcat 2 ± 0.1 s^-1, concentration(Enzyme) 0.01 mg/ml, concentration(D-Fructose 1-phosphate) 0.005 to 0.06 M
  - forward direction; concentration(Enzyme) 0.07 mg/ml, concentration(D-Fructose 1-phosphate) 0.0025 to 0.08 M, Km(D-Fructose 1-phosphate) 0.0022 ± 0.0001 M, kcat 0.017 ± 0.001 s^-1
Oryctolagus cuniculus: fructose-bisphosphate aldolase (EC 4.1.2.13), ALDOA (P00883). Source: Kinetic properties of fructose bisphosphate aldolase from Trypanosoma brucei compared to aldolase from rabbit muscle and Staphylococcus aureus (PMID 1857377).
  - forward direction; tissue muscle; rate law Michaelis-Menten; pH 6.1, 25 °C; concentration(D-Fructose 1-phosphate) 0 to 1.6e-05 M, kcat 0.1833 s^-1, Km(D-Fructose 1-phosphate) 1.6e-06 M
  - forward direction; tissue muscle; rate law Michaelis-Menten; pH 7.6, 25 °C; concentration(D-Fructose 1-phosphate) 0 to 5.3e-05 M, kcat 0.2667 s^-1, Km(D-Fructose 1-phosphate) 5.3e-06 M
  - forward direction; tissue muscle; rate law Michaelis-Menten; pH 8.7, 25 °C; Km(D-Fructose 1-phosphate) 1.1e-05 M, kcat 0.1667 s^-1
  - forward direction; tissue muscle; inhibited by ATP; rate law Competitive inhibition; pH 7.6, 25 °C; Ki(ATP) 0.00028 M
Oryctolagus cuniculus: fructose-bisphosphate aldolase (EC 4.1.2.13), ALDOA (P00883). Source: Molecular and catalytic properties of aldolase C (PMID 4982047).
  - forward direction; tissue muscle; rate law Michaelis-Menten; pH 7.5, 25 °C; concentration(unknown compound) 0.0013 mg/ml, Vmax 48.33 mol s^-1 mol^-1, Km(D-Fructose 1-phosphate) 0.01 M
Oryctolagus cuniculus: fructose-bisphosphate aldolase (EC 4.1.2.13), ALDOA (P00883). Source: Catalytic and immunochemical properties of homomeric and heteromeric combinations of aldolase subunits (PMID 5542002).
  - forward direction; rate law Michaelis-Menten; pH 7.5, 25 °C; Km(D-Fructose 1-phosphate) 0.005 M, concentration(D-Fructose 1-phosphate) 0.1 M
  - forward direction; tissue brain; rate law Michaelis-Menten; pH 7.5, 25 °C; Km(D-Fructose 1-phosphate) 0.003 M, concentration(D-Fructose 1-phosphate) 0.1 M
  - forward direction; tissue brain; rate law Michaelis-Menten; pH 7.5, 25 °C; concentration(D-Fructose 1-phosphate) 0.1 M, Km(D-Fructose 1-phosphate) 0.003 M
Oryctolagus cuniculus: fructose-bisphosphate aldolase (EC 4.1.2.13), ALDOA (P00883). Source: Site-directed mutagenesis identifies aspartate 33 as a previously unidentified critical residue in the catalytic mechanism of rabbit aldolase A (PMID 8419316).
  - forward direction; tissue muscle; rate law Sequential ordered Uni Bi; pH 7.4, 30 °C; Km(D-Fructose 1-phosphate) 0.0074 ± 0.0009 M, Vmax 7.333e-06 ± 8.334e-07 katal g^-1, concentration(D-Fructose 1-phosphate) 0.0005 to 0.003 M, concentration(unknown compound) 0.085 mg/ml
  - forward direction; tissue muscle; rate law Sequential ordered Uni Bi; recombinant; pH 7.4, 30 °C; Km(D-Fructose 1-phosphate) 0.0078 ± 0.0022 M, concentration(unknown compound) 0.085 mg/ml, Vmax 8.5e-06 ± 2.333e-06 katal g^-1, concentration(D-Fructose 1-phosphate) 0.0005 to 0.003 M
Oryctolagus cuniculus: fructose-bisphosphate aldolase (EC 4.1.2.13), ALDOB (P79226). Source: Molecular and catalytic properties of aldolase C (PMID 4982047).
  - forward direction; tissue liver; rate law Michaelis-Menten; pH 7.5, 25 °C; Km(D-Fructose 1-phosphate) 0.0003 M, Vmax 4.167 mol s^-1 mol^-1, concentration(unknown compound) 0.0013 mg/ml
Oryctolagus cuniculus: fructose-bisphosphate aldolase (EC 4.1.2.13), ALDOB (P79226). Source: Catalytic and immunochemical properties of homomeric and heteromeric combinations of aldolase subunits (PMID 5542002).
  - forward direction; rate law Michaelis-Menten; pH 7.5, 25 °C; Km(D-Fructose 1-phosphate) 0.0003 M, concentration(D-Fructose 1-phosphate) 0.1 M
Pisum sativum: fructose-bisphosphate aldolase (EC 4.1.2.13), P46256, P46257. Source: Distinction between Cytosol and Chloroplast Fructose-Bisphosphate Aldolases from Pea, Wheat, and Corn Leaves (PMID 16664617).
  - forward direction; tissue leaf; rate law Michaelis-Menten; pH 7.5, 20 °C; Km(D-Fructose 1-phosphate) 0.001 M, concentration(D-Fructose 1-phosphate) 0.00025 to 0.001 M
Pisum sativum: fructose-bisphosphate aldolase (EC 4.1.2.13), P46257, P46256. Source: Chloroplast and cytoplasmic enzymes 1, 2, 3. Subunit structure of pea leaf aldolases (PMID 1155947).
  - forward direction; rate law Michaelis-Menten; Km(D-Fructose 1-phosphate) 0.008 M
Pisum sativum: fructose-bisphosphate aldolase (EC 4.1.2.13), Q01516, Q01517. Source: Distinction between Cytosol and Chloroplast Fructose-Bisphosphate Aldolases from Pea, Wheat, and Corn Leaves (PMID 16664617).
  - forward direction; tissue leaf; rate law Michaelis-Menten; pH 7.5, 20 °C; Km(D-Fructose 1-phosphate) 0.0016 M, concentration(D-Fructose 1-phosphate) 0.00025 to 0.001 M
Pisum sativum: fructose-bisphosphate aldolase (EC 4.1.2.13), Q01517, Q01516. Source: Chloroplast and cytoplasmic enzymes 1, 2, 3. Subunit structure of pea leaf aldolases (PMID 1155947).
  - forward direction; rate law Michaelis-Menten; Km(D-Fructose 1-phosphate) 0.007 M
Pyrococcus furiosus: fructose-bisphosphate aldolase (EC 4.1.2.13), fba (P58314). Source: Archaeal fructose-1,6-bisphosphate aldolases constitute a new family of archaeal type class I aldolase (PMID 11387336).
  - forward direction; rate law Michaelis-Menten; recombinant; pH 7, 50 °C; Vmax 1.25e-05 katal g^-1, kcat/Km(D-Fructose 1-phosphate) 546.7 M^-1 s^-1, concentration(unknown compound) 0.002 to 0.04 mg/ml, Km(D-Fructose 1-phosphate) 0.00071 M, concentration(D-Fructose 1-phosphate) 0.0025 M
Rattus norvegicus: fructose-bisphosphate aldolase (EC 4.1.2.13), Aldob (P00884). Source: Characterization of mammalian sedoheptulokinase and mechanism of formation of erythritol in sedoheptulokinase deficiency (PMID 18775706).
  - forward direction; tissue liver; rate law Michaelis-Menten; pH 7.5; concentration(D-Fructose 1-phosphate) 0 to 0.001 M, Vmax 8.333e-06 mol s^-1 g^-1, concentration(unknown compound) 0.01 mg/ml, Km(D-Fructose 1-phosphate) 0.00025 M
Rattus norvegicus: fructose-bisphosphate aldolase (EC 4.1.2.13), Aldoa (P05065). Source: Muscle aldolase: the stress-dependent modification of catalytic and structural properties by rat muscle lysosomal cathepsin B (PMID 7295740).
  - forward direction; tissue muscle; pH 8.6, 38 °C; Km(D-Fructose 1-phosphate) 0.00038 M
  - forward direction; tissue muscle; pH 8.6, 38 °C; Km(D-Fructose 1-phosphate) 0.000312 M
  - forward direction; tissue muscle; pH 8.6, 38 °C; Km(D-Fructose 1-phosphate) 0.000357 M
Rattus norvegicus: fructose-bisphosphate aldolase (EC 4.1.2.13), Aldoc (P09117). Source: Construction of rat aldolase C expression plasmid and the hybrid formation between rat aldolase C and human aldolase A or B co-expressed in Escherichia coli (PMID 2188264).
  - forward direction; tissue brain; specific enz. activity 8.5e-06 mol s^-1 g^-1
Rattus norvegicus: fructose-bisphosphate aldolase (EC 4.1.2.13), Aldoc (P09117). Source: Human aldolase C: characterization of the recombinant enzyme expressed in Escherichia coli (PMID 7982900).
  - forward direction; recombinant; Km(D-Fructose 1-phosphate) 0.00025 M, kcat 2.667 s^-1
Ricinus communis: fructose-bisphosphate aldolase (EC 4.1.2.13). Source: Purification and characterization of cytosolic fructose-1, 6-bisphosphate aldolase from endosperm of germinated castor oil seeds (PMID 9675026).
  - forward direction; tissue seed; concentration(D-Fructose 1-phosphate) 0.0001 M, Vmax 2.417e-05 ± 1.167e-06 mol s^-1 g^-1, S_half(D-Fructose 1-phosphate) 0.0029 ± 0.00017 M
Spinacia oleracea: fructose-bisphosphate aldolase (EC 4.1.2.13).
  - forward direction; rate law Michaelis-Menten; pH 7.5; concentration(D-Fructose 1-phosphate) 0 to 0.001 M, Km(D-Fructose 1-phosphate) 0.0018 M, Vmax 1.333e-06 katal l^-1
Spinacia oleracea: fructose-bisphosphate aldolase (EC 4.1.2.13), P16096. Source: Distinction between Cytosol and Chloroplast Fructose-Bisphosphate Aldolases from Pea, Wheat, and Corn Leaves (PMID 16664617).
  - forward direction; tissue leaf; rate law Michaelis-Menten; pH 7.5, 20 °C; concentration(D-Fructose 1-phosphate) 0.00025 to 0.001 M, Km(D-Fructose 1-phosphate) 0.0017 M
Spinacia oleracea: fructose-bisphosphate aldolase (EC 4.1.2.13), P29356. Source: Distinction between Cytosol and Chloroplast Fructose-Bisphosphate Aldolases from Pea, Wheat, and Corn Leaves (PMID 16664617).
  - forward direction; tissue leaf; rate law Michaelis-Menten; pH 7.5, 20 °C; Km(D-Fructose 1-phosphate) 0.0023 M, concentration(D-Fructose 1-phosphate) 0.00025 to 0.001 M
Staphylococcus aureus: fructose-bisphosphate aldolase (EC 4.1.2.13). Source: Kinetic properties of fructose bisphosphate aldolase from Trypanosoma brucei compared to aldolase from rabbit muscle and Staphylococcus aureus (PMID 1857377).
  - forward direction; rate law Michaelis-Menten; pH 6.1, 25 °C; concentration(D-Fructose 1-phosphate) 0 to 3.8e-05 M, kcat 0.45 s^-1, Km(D-Fructose 1-phosphate) 3.8e-06 M
  - forward direction; rate law Michaelis-Menten; pH 7.6, 25 °C; Km(D-Fructose 1-phosphate) 1.13e-05 M, concentration(D-Fructose 1-phosphate) 0 to 0.000113 M, kcat 1.05 s^-1
  - forward direction; rate law Michaelis-Menten; pH 8.6, 25 °C; Km(D-Fructose 1-phosphate) 1.8e-05 M, concentration(D-Fructose 1-phosphate) 0 to 0.00018 M, kcat 0.5833 s^-1
  - forward direction; inhibited by ATP; rate law Competitive inhibition; pH 7.6, 25 °C; Ki(ATP) 0.00073 M
Staphylococcus aureus: fructose-bisphosphate aldolase (EC 4.1.2.13). Source: Purification and Characterisation of an Unusually Heat-Stable and Acid/Base-Stable Class I Fructose-1,6-bisphosphate Aldolase (PMID 7408851).
  - forward direction; rate law Michaelis-Menten; pH 7.5; Vmax 2.167e-05 mol s^-1 g^-1, concentration(D-Fructose 1-phosphate) 0 to 0.004 M, Km(D-Fructose 1-phosphate) 0.025 M
Thermococcus kodakaraensis: fructose-bisphosphate aldolase (EC 4.1.2.13), fba (Q8J308). Source: Gene cloning and characterization of fructose-1,6-bisphosphate aldolase from the hyperthermophilic archaeon Thermococcus kodakaraensis KOD1 (PMID 16233297).
  - forward direction; activated by Citrate; rate law Michaelis-Menten; recombinant; pH 6.5, 70 °C; Km(D-Fructose 1-phosphate) 0.00437 M
Thermoproteus tenax: fructose-bisphosphate aldolase (EC 4.1.2.13), fba (P58315). Source: Archaeal fructose-1,6-bisphosphate aldolases constitute a new family of archaeal type class I aldolase (PMID 11387336).
  - forward direction; rate law Michaelis-Menten; recombinant; pH 7, 50 °C; Vmax 5e-06 katal g^-1, concentration(D-Fructose 1-phosphate) 0.005 M, Km(D-Fructose 1-phosphate) 0.00448 M, concentration(unknown compound) 0.002 to 0.04 mg/ml, kcat/Km(D-Fructose 1-phosphate) 31.5 M^-1 s^-1
Triticum aestivum: fructose-bisphosphate aldolase (EC 4.1.2.13), ald (Q8VWM9). Source: Distinction between Cytosol and Chloroplast Fructose-Bisphosphate Aldolases from Pea, Wheat, and Corn Leaves (PMID 16664617).
  - forward direction; tissue leaf; rate law Michaelis-Menten; pH 7.5, 20 °C; concentration(D-Fructose 1-phosphate) 0.00025 to 0.001 M, Km(D-Fructose 1-phosphate) 0.0017 M
  - forward direction; tissue leaf; rate law Michaelis-Menten; pH 7.5, 20 °C; Km(D-Fructose 1-phosphate) 0.0006 M, concentration(D-Fructose 1-phosphate) 0.00025 to 0.001 M
Trypanosoma brucei: fructose-bisphosphate aldolase (EC 4.1.2.13), Tb10.70.1370 (Q38B42). Source: Kinetic properties of fructose bisphosphate aldolase from Trypanosoma brucei compared to aldolase from rabbit muscle and Staphylococcus aureus (PMID 1857377).
  - forward direction; rate law Michaelis-Menten; pH 6.2, 25 °C; Km(D-Fructose 1-phosphate) 1.9e-06 M, concentration(D-Fructose 1-phosphate) 0 to 1.9e-05 M, kcat 1.133 s^-1
  - forward direction; rate law Michaelis-Menten; pH 7.6, 25 °C; kcat 1.7 s^-1, concentration(D-Fructose 1-phosphate) 0 to 6.3e-05 M, Km(D-Fructose 1-phosphate) 6.2e-06 M
  - forward direction; rate law Michaelis-Menten; pH 8.5, 25 °C; Km(D-Fructose 1-phosphate) 9e-06 M, concentration(D-Fructose 1-phosphate) 0 to 9e-05 M, kcat 1.267 s^-1
  - forward direction; inhibited by ATP; rate law Competitive inhibition; pH 7.6, 25 °C; Ki(ATP) 0.0006 M
Zea mays: fructose-bisphosphate aldolase (EC 4.1.2.13), P08440. Source: Distinction between Cytosol and Chloroplast Fructose-Bisphosphate Aldolases from Pea, Wheat, and Corn Leaves (PMID 16664617).
  - forward direction; tissue leaf; rate law Michaelis-Menten; pH 7.5, 20 °C; Km(D-Fructose 1-phosphate) 0.0014 M, concentration(D-Fructose 1-phosphate) 0.00025 to 0.001 M
  - forward direction; tissue leaf; rate law Michaelis-Menten; pH 7.5, 20 °C; Km(D-Fructose 1-phosphate) 0.0017 M, concentration(D-Fructose 1-phosphate) 0.00025 to 0.001 M
Zea mays: fructose-bisphosphate aldolase (EC 4.1.2.13), P08440. Source: Recombinant anaerobic maize aldolase: overexpression, characterization, and metabolic implications (PMID 2751305).
  - forward direction; rate law Michaelis-Menten; recombinant; pH 7.3, 22 °C; Km(D-Fructose 1-phosphate) 6.1e-06 M, concentration(D-Fructose 1-phosphate) 0.01 to 1 M, Vmax 0.0001467 mol s^-1 g^-1

Reaction: D-Fructose 1-phosphate <-> Glycerone phosphate + D-Glyceraldehyde (SABIO-RK)